Organism: Mus musculus
Source: CORUM
Purification: coimmunoprecipitation
Reference: PMID 29656462

Subunits (2):
- Kdm1a (lysine (K)-specific demethylase 1A): Lysine-specific histone demethylase 1A
- Plod2 (procollagen lysine, 2-oxoglutarate 5-dioxygenase 2): Procollagen-lysine,2-oxoglutarate 5-dioxygenase 2

Complex: Kdm1a-Plod2 complex
Functions: regulation of alkaline phosphatase activity; regulation of tooth mineralization
